EC 2.4.1.13: sucrose synthase (BRENDA) (part 3 of 11)

Substrates and products (continued):
- UDP + sucrose -> UDP-glucose + D-fructose; Prunus persica, Triticum aestivum, Musa acuminata, Pisum sativum, Leleba oldhami, Tetradesmus obliquus, Chlorella vulgaris, Saccharum officinarum, Zea mays, Helianthus tuberosus, Populus tremuloides, Cucumis sativus, Glycine max, Prunus dulcis, Dianthus caryophyllus, Gladiolus sp., Anigozanthos manglesii, Swainsona formosa, Oryza sativa, Anabaena sp., Pyrus pyrifolia, Solanum lycopersicum, Beta vulgaris, Vicia faba, Vigna radiata, Daucus carota, Saccharum sp., Solanum tuberosum [Moriguchi 1988, Anand 1986, Larsen 1986, Yang 1980, Sung 1977, Yang 1977, Duran 1977, Patil 1972, Wöstemeyer 1981, Wolosiuk 1971, Su 1978, Graham 1978, Gross 1982, Thummler 1987, Doehlert 1987, Tsai 1974, Hawker 1976, Wolosiuk 1974, Barratt 2001, Elling 1995, Porchia 1999, Tanase 2000, Dejardin 1997, MacGregor 2002, Pavlinova 2002]
- UDP + sucrose -> UDP-glucose + D-fructose; further papers [Weber 1996, Nakai 1997, Sebkova 1995, Anguenot 1999, Zhang 1999, Huang 1998, Schäfer 2004a, Römer 2004, Schafer 2005, Schäfer 2004b, Bologa 2003, Klotz 2003, Klotz 2006]
- UDP + sucrose -> UDP-glucose + D-fructose (ADP is less effective); Ipomoea nil, Glycine max, Zea mays [Hisajima 1981, Morell 1985, Echt 1985]
- UDP + sucrose -> UDP-glucose + D-fructose (CDP can replace UDP); Vicia faba [Ross 1992]
- UDP + sucrose -> UDP-glucose + D-fructose (CDP is poor substrate); Beta vulgaris, Ipomoea nil, Vicia faba [Avigad 1966, Hisajima 1981, Ross 1992]
- UDP + sucrose -> UDP-glucose + D-fructose (also substrate: ADP); Beta vulgaris, Ipomoea nil, Oryza sativa, Vigna radiata var. radiata, Solanum tuberosum, Glycine max, Zea mays, Vicia faba [Avigad 1966, Hisajima 1981, Elling 1993, Nomura 1973, Delmer 1972, Murata 1972, Morell 1985, Echt 1985, Ross 1992]
- UDP + sucrose -> UDP-glucose + D-fructose (no substrate: GDP); Ipomoea nil, Vicia faba [Hisajima 1981, Ross 1992]
- UDP + sucrose -> UDP-glucose + D-fructose (poor substrate: GDP); Beta vulgaris [Avigad 1966]
- UDP + sucrose -> UDP-glucose + D-fructose (substrate: CDP); Glycine max, Vicia faba [Morell 1985, Ross 1992]
- UDP + sucrose -> UDP-glucose + D-fructose (substrate: TDP); Beta vulgaris, Oryza sativa, Zea mays [Avigad 1966, Elling 1993, Echt 1985]
- UDP + sucrose -> UDP-glucose + D-fructose (with SS2-isozyme TDP is 57%, with SS1-isozyme 91% as effective as UDP); Zea mays [Echt 1985]
- UDP + sucrose <=> UDP-alpha-D-glucose + D-fructose; Glycine max, Vicia faba, Beta vulgaris, Hordeum vulgare, Pisum sativum, Zea mays, Solanum tuberosum, Arabidopsis thaliana, Nitrosomonas europaea, Vigna radiata, Helianthus tuberosus, Oryza sativa, Manihot esculenta, Anabaena sp., Ipomoea batatas, Prunus persica, Saccharum sp., Pyrus pyrifolia, Thermosynechococcus vestitus, Acidithiobacillus caldus, Solanum chmielewskii, Acidithiobacillus caldus ATCC 51756, Ricinus communis, Glycyrrhiza uralensis, Fragaria x ananassa, Actinidia deliciosa, Plantago ovata [Pei 2020, Schmoelzer 2016, Gutmann 2017, Pei 2019, Fedosejevs 2018, Trobo-Maseda 2020, Fan 2019, Zhang 2019, Daloso 2016, Zhao 2017, Chen 2017, Bansal 2018, Diricks 2017]
- UDP + sucrose <=> UDP-alpha-D-glucose + D-fructose (the enzyme is highly specific for UDP as substrate); Triticum aestivum [Verma 2018]
- UDP + sucrose <=> UDP-glucose + D-fructose; Hordeum vulgare, Solanum tuberosum, Nicotiana tabacum, Arabidopsis thaliana [Baroja-Fernandez 2003, Matic 2004, Baroja-Fernandez 2012]
- UDP + sucrose also substrate: ADP; products: UDP-glucose + D-fructose; Ipomoea batatas [Murata 1971]
- UDP + sucrose involved in sucrose metabolism; products: UDP-glucose + D-fructose; Ipomoea batatas [Murata 1971]
- UDP-alpha-D-galactose + D-fructose -> UDP + sucrose (23% of the activity with UDP-alpha-D-glucose); Solanum tuberosum [Roemer 2003]
- UDP-alpha-D-glucose + 1-deoxy-1-fluoro-fructose -> ? (the recombinant enzyme expressed in Escherichia coli shows 175% of the activity with D-fructose, 100% for the enzyme expressed in Sacchromyces cerevisiae); Solanum tuberosum [Sauerzapfe 2008]
- UDP-alpha-D-glucose + D-fructose -> UDP + sucrose; Cucumis sativus, Solanum tuberosum, Acidithiobacillus caldus [Gross 1982, Roemer 2003, Lemmerer 2016]
- UDP-alpha-D-glucose + D-fructose <=> UDP + sucrose; Vicia faba, Beta vulgaris, Hordeum vulgare, Pisum sativum, Zea mays, Solanum tuberosum, Arabidopsis thaliana, Nitrosomonas europaea, Vigna radiata, Helianthus tuberosus, Oryza sativa, Manihot esculenta, Anabaena sp., Ipomoea batatas, Prunus persica, Saccharum sp., Pyrus pyrifolia, Thermosynechococcus vestitus, Glycine max, Acidithiobacillus caldus, Solanum chmielewskii [Schmoelzer 2016, Berahim 2019]
- UDP-alpha-D-glucose + D-glucose -> ? (the recombinant enzyme expressed in Sacchromyces cerevisiae shows 2% of the activity with D-fructose, no activity with the enzyme expressed in Escherichia coli); Solanum tuberosum [Sauerzapfe 2008]
- UDP-alpha-D-glucose + D-lyxose -> ? (the recombinant enzyme expressed in Escherichia coli shows 150% of the activity with D-fructose, 48% for the enzyme expressed in Sacchromyces cerevisiae); Solanum tuberosum [Sauerzapfe 2008]
- UDP-alpha-D-glucose + D-mannose -> ? (the recombinant enzyme expressed in Escherichia coli shows 75% of the activity with D-fructose, 40% for the enzyme expressed in Sacchromyces cerevisiae); Solanum tuberosum [Sauerzapfe 2008]
- UDP-alpha-D-glucose + D-ribose -> ? (the recombinant enzyme expressed in Sacchromyces cerevisiae shows 7% of the activity with D-fructose, no activity with the enzyme expressed in Escherichia coli); Solanum tuberosum [Sauerzapfe 2008]
- UDP-alpha-D-glucose + D-ribulose -> ? (the recombinant enzyme expressed in Escherichia coli shows 24% of the activity with D-fructose, no activity with enzyme expressed in Sacchromyces cerevisiae); Solanum tuberosum [Sauerzapfe 2008]
- UDP-alpha-D-glucose + D-tagatose -> ? (the recombinant enzyme expressed in Escherichia coli shows 43% of the activity with D-fructose, no activity with the enzyme expressed in Sacchromyces cerevisiae); Solanum tuberosum [Sauerzapfe 2008]
- UDP-alpha-D-glucose + D-talose -> ? (the recombinant enzyme expressed in Sacchromyces cerevisiae shows 117% of the activity with D-fructose, no activity with the enzyme expressed in Escherichia coli); Solanum tuberosum [Sauerzapfe 2008]
- UDP-alpha-D-glucose + D-xylose -> ? (the recombinant enzyme expressed in Escherichia coli shows 300% of the activity with D-fructose, 14% for the enzyme expressed in Sacchromyces cerevisiae); Solanum tuberosum [Sauerzapfe 2008]
- UDP-alpha-D-glucose + D-xylose -> ? (the recombinant enzyme expressed in Sacchromyces cerevisiae shows 42% of the activity with D-fructose, no activity with the enzyme expressed in Escherichia coli); Solanum tuberosum [Sauerzapfe 2008]
- UDP-alpha-D-glucose + L-arabinose -> ? (the recombinant enzyme expressed in Escherichia coli shows 490% of the activity with D-fructose, 36% for the enzyme expressed in Sacchromyces cerevisiae); Solanum tuberosum [Sauerzapfe 2008]
- UDP-alpha-D-glucose + L-galactose -> ? (the recombinant enzyme expressed in Sacchromyces cerevisiae shows 2% of the activity with D-fructose, no activity with the enzyme expressed in Escherichia coli); Solanum tuberosum [Sauerzapfe 2008]
- UDP-alpha-D-glucose + L-glucose -> ? (the recombinant enzyme expressed in Escherichia coli shows 34% of the activity with D-fructose, no activity with the enzyme expressed in Sacchromyces cerevisiae); Solanum tuberosum [Sauerzapfe 2008]
- UDP-alpha-D-glucose + L-mannose -> ? (the recombinant enzyme expressed in Escherichia coli shows 59% of the activity with D-fructose, 8% for the enzyme expressed in Sacchromyces cerevisiae); Solanum tuberosum [Sauerzapfe 2008]
- UDP-alpha-D-glucose + L-rhamnose -> ? (the recombinant enzyme expressed in Escherichia coli shows 52% of the activity with D-fructose, no activity with the enzyme expressed in Sacchromyces cerevisiae); Solanum tuberosum [Sauerzapfe 2008]
- UDP-alpha-D-glucose + L-sorbose -> ? (the recombinant enzyme expressed in Escherichia coli shows 96% of the activity with D-fructose, 55% for the enzyme expressed in Sacchromyces cerevisiae); Solanum tuberosum [Sauerzapfe 2008]
- UDP-alpha-D-glucuronic acid + D-fructose -> ? (32% of the activity with UDP-alpha-D-glucose); Solanum tuberosum [Roemer 2003]
- UDP-alpha-D-xylose + D-fructose -> ? (39% of the activity with UDP-alpha-D-glucose); Solanum tuberosum [Roemer 2003]
- UDP-glucose + D-fructose -> UDP + sucrose; Cicer arietinum [Turner 2009]
- UDP-glucose + D-fructose <=> UDP + sucrose; Denitrovibrio acetiphilus, Melioribacter roseus, Nitrosomonas europaea, Acidithiobacillus caldus, Nitrosomonas europaea ATCC 19718, Denitrovibrio acetiphilus DSM 12809, Melioribacter roseus JCM 17771, Acidithiobacillus caldus ATCC 51756, Populus simonii x Populus nigra [Diricks 2015, Wei 2015]
- UDP-glucose + D-fructose <=> UDP + sucrose (lower activity in sucrose cleavage); Thermosynechococcus vestitus [Figueroa 2013]
- UDP-glucose + D-fructose <=> UDP + sucrose (the binding of beta-fructopyranose involves residues from both the GT-BN and the GT-BC domains, including those in the E-X7-E motif); Oryza sativa [Huang 2016]
- UDP-glucose + D-fructose typical Michaelis-Menten behavior with respect to both UDP-glucose and D-fructose, no substrate inhibition at any UDP-glucose and D-fructose concentration tested; products: UDP + sucrose; Arabidopsis thaliana [Almagro 2012]
- UDP-N-acetyl-alpha-D-galactosamine + D-fructose -> UDP + beta-D-fructofuranosyl 2-(acetylamino)-2-deoxy-alpha-D-galactopyranoside (23% of the activity with UDP-alpha-D-glucose); Solanum tuberosum [Roemer 2003]
- UDP-N-acetyl-alpha-D-glucosamine + D-fructose -> UDP + 2-acetamido-2-deoxy-D-glucopyranosyl-beta-D-fructofuranoside; Solanum tuberosum [Römer 2004]
- UDP-N-acetyl-alpha-D-glucosamine + D-fructose -> UDP + 2-acetamido-2-deoxy-D-glucopyranosyl-beta-D-fructofuranoside (as active as UDP-alpha-D-glucose); Solanum tuberosum [Roemer 2003]
- UDPglucose + D-fructose <=> UDP + sucrose; Beta vulgaris, Prunus persica, Triticum aestivum, Ipomoea nil, Musa acuminata, Pisum sativum, Tetradesmus obliquus, Chlorella vulgaris, Saccharum officinarum, Zea mays, Helianthus tuberosus, Oryza sativa, Vigna radiata var. radiata, Solanum tuberosum, Ipomoea batatas, Glycine max, Populus tremuloides, Cucumis sativus, Vicia faba, Prunus dulcis, Dianthus caryophyllus, Gladiolus sp., Anigozanthos manglesii, Swainsona formosa, Anabaena sp., Pyrus pyrifolia, Solanum lycopersicum, Vigna radiata, Daucus carota [Avigad 1966, Moriguchi 1988, Larsen 1986, Hisajima 1981, Yang 1980, Sung 1977, Duran 1977, Patil 1972, Wöstemeyer 1981, Wolosiuk 1971, Nomura 1973, Delmer 1972, Murata 1972, Murata 1971, Su 1978, Morell 1985, Echt 1985, Graham 1978, Gross 1982, Thummler 1987, Ross 1992, Doehlert 1987, Tsai 1974, Hawker 1976, Wolosiuk 1974]
- UDPglucose + D-fructose <=> UDP + sucrose; further papers [Barratt 2001, Elling 1995, Porchia 1999, Tanase 2000, Dejardin 1997, MacGregor 2002, Pavlinova 2002, Weber 1996, Nakai 1997, Sebkova 1995, Anguenot 1999, Zhang 1999, Huang 1998, Yen 1994]
- UDPglucose + D-fructose <=> UDP + sucrose (main substrate is UDPglucose); Triticum aestivum, Oryza sativa [Anand 1986, Elling 1993]
- UDPglucose + D-fructose <=> UDP + sucrose (sucrose cleavage preferred); Leleba oldhami [Yang 1977]

Cofactors:
- Ser11 is primary phosphorylation site, phosphorylation does not affect kinetics but partitioning between membrane and cytosol; Glycine max [Zhang 1999]
- enzyme exists as monophosphorylated and multiphosphorylated form, multiphopsphorylation increases affinity for UDP up to threefold; Solanum lycopersicum [Anguenot 1999]

Metals and ions:
- no activation by K+, Na+, NH4+, Cl-, Br-, F-, NO3-, phosphate, sulfate, borate, acetate, citrate; Glycine max [Morell 1985]
- no cation requirement; Triticum aestivum [Anand 1986]
- no ionic activator requirement; Pisum sativum [Sung 1977]
- Ca2+ (20 mM, 2.5fold stimulation); Solanum tuberosum [Römer 2004]
- Ca2+ (activation of sucrose synthesis); Ipomoea nil, Glycine max, Zea mays [Hisajima 1981, Morell 1985, Tsai 1974]
- Ca2+ (inhibition); Triticum aestivum, Ipomoea nil, Zea mays [Anand 1986, Hisajima 1981, Tsai 1974]
- Ca2+ (slight activation of sucrose cleavage at 10 mM); Glycine max [Morell 1985]
- Cu2+ (2 mM, almost complete loss of activity); Micractinium conductrix [Chen 2023]
- Mg2+; Cajanus cajan, Prunus persica, Pisum sativum [Kumutha 2008, Wang 2009, Nikitin 2010]
- Mg2+ (1 mM used in assay conditions); Ricinus communis [Fedosejevs 2018]
- Mg2+ (10 mM used in assay conditions); Acidithiobacillus caldus, Oryza sativa [Lemmerer 2016, Fan 2019]
- Mg2+ (13 mM used in assay conditions); Glycine max, Acidithiobacillus caldus [Gutmann 2017]
- Mg2+ (14 mM used in assay conditions); Oryza sativa [Berahim 2019]
- Mg2+ (20 mM, 3fold stimulation); Solanum tuberosum [Römer 2004]
- Mg2+ (activates incoporation of the enzyme into the cellulose synthase particles); Vigna angularis [Fujii 2010]
- Mg2+ (activation); Triticum aestivum, Ipomoea nil, Saccharum officinarum, Zea mays, Glycine max [Larsen 1986, Hisajima 1981, Patil 1972, Su 1978, Morell 1985, Doehlert 1987, Tsai 1974]
- Mg2+ (inhibition of sucrose cleavage); Zea mays [Tsai 1974]
- Mg2+ (required); Thermosynechococcus vestitus, Betula pendula [Figueroa 2013, Galibina 2015]
- Mg2+ (required in sucrose synthesis reaction); Oryza sativa [Huang 2016]
- Mg2+ (slight activation of sucrose cleavage); Glycine max [Morell 1985]
- Mg2+ (slightly stimulating); Acidithiobacillus caldus [Diricks 2015]
- Mg2+ (sucrose synthesis, 0.1-10.0 mM); Zea mays [Su 1978]
- Mg2+ 7 mM used in assay conditions; Plantago ovata [Bansal 2018]
- Mn2+ (0.1 mM); Zea mays [Su 1978]
- Mn2+ (activation); Ipomoea nil, Saccharum officinarum, Zea mays, Glycine max, Cucumis sativus [Hisajima 1981, Patil 1972, Su 1978, Morell 1985, Gross 1982]
- Mn2+ (inhibits at 3 mM); Zea mays [Su 1978]
- Mn2+ (sucrose synthesis); Ipomoea nil [Hisajima 1981]
- Mn2+ (together with Mg2+); Saccharum officinarum [Patil 1972]
- Mn2+ activation; Ipomoea batatas [Murata 1971]
- NaCl (the transcript level and protein abundance of CsSUS3 hardly change during salinity treatment, but the enzyme activity increased slightly, especially on the first and ninth days, compared with control); Cucumis sativus [Wang 2014]
- Zn2+ (2 mM, almost complete loss of activity); Micractinium conductrix [Chen 2023]

Activators (+):
- increase of enzyme activity in synthezising direction in leaves during fruit development, increase of enzyme activity in synthezising and in degrading direction in mesocarp tissue during fruit development; Cucumis sativus [Hu 2009]
- peak of activities at the 21th day post anthesis, higher activity in the cultivar with a high starch content; Triticum aestivum [Dai 2010]
- when suffering hypoxia stress from flooding, CsSUS3 expression and SUS activity in roots increase, especially in the lateral roots. The soluble SUS activity increases, but the membrane fraction hardly changes; Cucumis sativus [Wang 2014]
- abscisic acid (as well as treatments like spikelet thinning, leaf cutting increase enzyme expression and enzyme activity during rice grain filling); Oryza sativa [Tang 2009]
- actin (activity of SuSy2 in breakdown direction is stimulated by 60%); Nicotiana tabacum [Matic 2004]
- allantoin (activation, sucrose synthesis); Glycine max [Morell 1985]
- Ca2+ (only for sucrose synthesis); Oryza sativa [Huang 1998]
- EDTA; Micractinium conductrix [Chen 2023]
- fructose 2,6-bisphosphate (stimulates SuSy2 in presence of actin); Nicotiana tabacum [Matic 2004]
- Mg2+ (2-4fold activation of sucrose synthesis, not cleavage); Anabaena sp. [Porchia 1999]
- Mg2+ (only for sucrose synthesis); Oryza sativa [Huang 1998]
- Mn2+ (2-4fold activation of sucrose synthesis, inhibition of cleavage); Anabaena sp. [Porchia 1999]
- nitrate (50% activation at 3-5 mM, exogenous nitrate at 14.2 mM absorbed in the form of KNO3 and Ca(NO3)2 during 10-20 days exponentially activates the enzyme in the roots by 22-100% as compared with plants grown on nitrogen-free medium. Under low light, nitrate can not activate sucrose synthase); Pisum sativum [Bruskova 2009]
- NO3 (20.8% increase of activity at 2 mM); Triticum aestivum [Verma 2018]
- spermine (0.07 mM spermine treatment significantly increases the enzyme activity at 15 and 35 days after post anthesis); Oryza sativa [Berahim 2019]
- sucrose (exogenous, as well as treatments like spikelet thinning, leaf cutting increase enzyme expression and enzyme activity during rice grain filling); Oryza sativa [Tang 2009]
- UDP-D-xylose (activation of epicotyl and cotyledon isozymes); Pisum sativum [Sung 1977]

References:
[Avigad 1966] Avigad, G.; Milner, Y. UDP-Glucose:fructose transglucosylase from suger beet roots (1966), Methods Enzymol., 8, 341-345.
[Moriguchi 1988] Moriguchi, T.; Yamaki, S. Purification and characterization of sucrose synthase from peach (Prunus persica) fruit (1988), Plant Cell Physiol., 29, 1361-1366.
[Anand 1986] Anand, S.; Singh, R. Sucrose synthase from immature wheat grains (1986), J. Plant Sci. Res., 2, 1-10.
[Larsen 1986] Larsen, A.E.; Salerno, G.L.; Pontis, G. Sucrose synthase from wheat leaves. Comparison with the wheat germ enzyme (1986), Physiol. Plant., 67, 37-42.
[Hisajima 1981] Hisajima, S.; Ito, T. Purification and properties of sucrose synthetase from morning glory callus cells (1981), Biol. Plant., 23, 356-364.
[Yang 1980] Yang, C.L.; Su, J.C. Quarternary structure of sucrose synthetase from banana fruits (1980), J. Chin. Biochem. Soc., 9, 100-101.
[Sung 1977] Sung, H.Y.; Su, J.C. Sucrose synthetase. II. Sucrose synthetase isozymes of pea seedlings - purification and general properties (1977), J. Chin. Biochem. Soc., 6, 22-37.
[Yang 1977] Yang, C.L.; Su, J.C. Kinetic mechanism of sucrose synthetase from the shoot of bamboo Leleba oldhami (1977), Proc. Natl. Sci. Counc. Part 2 (Taiwan), 10, 271-284.
[Duran 1977] Duran, W.R.; Pontis, H.G. Sucrose metabolism in green algae. I. The presence of sucrose synthetase and sucrose phosphate synthetase (1977), Mol. Cell. Biochem., 16, 149-152.
[Patil 1972] Patil, B.A.; Joshi, G.V. Effect of magnesium(2+) and manganese(2+) ions on sucrose synthetase in sugarcane leaves (1972), Proc. Indian Natl. Sci. Acad. Part B, 38, 50-54.
[Elling 1993] Elling, L.; Kula, M.R. Purification of sucrose synthase from rice and its protein-chemical characterization (1993), J. Biotechnol., 29, 277-286.
[Wöstemeyer 1981] Wöstemeyer, J.; Behrens, U.; Merckelbach, A.; Muller, M.; Starlinger, P. Translation of Zea mays endosperm sucrose-synthase mRNA in vitro (1981), Eur. J. Biochem., 114, 39-44.
[Wolosiuk 1971] Wolosiuk, R.W.; Pontis, H.G. Evidence of the existence of two isoforms of sucrose synthetase (1971), FEBS Lett., 16, 237-240.
[Nomura 1973] Nomura, T.; Akazawa, T. Enzymic mechanism of starch stynthesis in ripening rice grains. VII. Purification and enzymic properties of sucrose synthetase (1973), Arch. Biochem. Biophys., 156, 644-652.
[Delmer 1972] Delmer, D.P. The purification and properties of sucrose synthetase from etiolated Phaseolus aureus seedlings (1972), J. Biol. Chem., 247, 3822-3828.
[Murata 1972] Murata, T. Sucrose synthetase of rice grains and potato tubers (1972), Agric. Biol. Chem., 36, 1815-1818.
[Murata 1971] Murata, T. Sucrose synthetase of sweet potato roots (1971), Agric. Biol. Chem., 35, 1441-1448.
[Su 1978] Su, J.C.; Preiss, J. Purification and properties of sucrose synthase from maize (1978), Plant Physiol., 61, 389-393.
[Morell 1985] Morell, M.; Copeland, L. Sucrose synthase of soybean nodules (1985), Plant Physiol., 78, 149-154.
[Echt 1985] Echt, C.S.; Chourey, P.S. A comparison of two sucrose synthetase isozymes from normal and shrunken-1 maize (1985), Plant Physiol., 79, 530-536.
[Graham 1978] Graham, L.L.; Johnson, M.A. Sucrose synthetase from triploid quaking aspen callus (1978), Phytochemistry, 17, 1231-1233.
[Gross 1982] Gross, K.C.; Pharr, D.M. Cucumber fruit sucrose synthetase isozymes (1982), Phytochemistry, 21, 1241-1244.
[Thummler 1987] Thummler, F.; Verma, D.P.S. Nodulin-100 of soybean is the subunit of sucrose synthase regulated by the availability of free heme in nodules (1987), J. Biol. Chem., 262, 14730-14736.
[Ross 1992] Ross, H.A.; Davies, H.V. Purification and characterization of sucrose synthase from the cotyledons of Vicia faba L. (1992), Plant Physiol., 100, 1008-1013.
[Doehlert 1987] Doehlert, D.C. Substrate inhibition of maize endosperm sucrose synthase by fructose and its interaction with glucose inhibition (1987), Plant Sci., 52, 153-157.
[Tsai 1974] Tsai, C.Y. Sucrose-UDP glucosyltransferase of Zea mays endosperm (1974), Phytochemistry, 13, 885-891.
[Hawker 1976] Hawker, J.S.; Walker, R.R.; Ruffner, H.P. Invertase and sucrose synthase in flowers (1976), Phytochemistry, 15, 1441-1443.
[Wolosiuk 1974] Wolosiuk, R.W.; Pontis, H.G. Studies on sucrose synthetase. Kinetic mechanism (1974), Arch. Biochem. Biophys., 165, 140-145.
[Barratt 2001] Barratt, D.H.; Barber, L.; Kruger, N.J.; Smith, A.M.; Wang, T.L.; Martin, C. Multiple, distinct isoforms of sucrose synthase in pea (2001), Plant Physiol., 127, 655-664.
[Elling 1995] Elling, L.; Kula, M.R. Characterization of sucrose synthase from rice grains for the enzymic synthesis of UDP and TDP glucose (1995), Enzyme Microb. Technol., 17, 929-934.
[Porchia 1999] Porchia, A.C.; Curatti, L.; Salerno, G.L. Sucrose metabolism in cyanobacteria: sucrose synthase from Anabaena sp. strain PCC 7119 is remarkably different from the plant enzymes with respect to substrate affinity and amino-terminal sequence (1999), Planta, 210, 34-40.
[Tanase 2000] Tanase, K.; Yamaki, S. Purification and characterization of two sucrose synthase isoforms from Japanese pear fruit (2000), Plant Cell Physiol., 41, 408-414.
[Dejardin 1997] Dejardin, A.; Rochat, C.; Maugenest, S.; Boutin, J.P. Purification, characterization, and physiological role of sucrose synthase in the pea seed coat (Pisum sativum) (1997), Planta, 201, 128-137.
[MacGregor 2002] MacGregor, E.A. Possible structure and active site residues of starch, glycogen, and sucrose synthases (2002), J. Protein Chem., 21, 297-306.
[Pavlinova 2002] Pavlinova, O.A.; Balakhontsev, E.N.; Prasolova, M.F.; Turkina, M.V. Sucrose-phosphate synthase, sucrose synthase, and invertase in sugar beet leaves (2002), Russ. J. Plant Physiol., 49, 68-73.
[Weber 1996] Weber, H.; Buchner, P.; Borisjuk, L.; Wobus, U. Sucrose metabolism during cotyledon development of Vicia faba l. is controlled by the concerted action of both sucrose-phosphate synthase and sucrose synthase: Expression patterns, metabolic regulation and implications for seed development (1996), Plant J., 9, 841-850.
[Nakai 1997] Nakai, T.; Tonouchi, N.; Tsuchida, T.; Mori, H.; Sakai, F.; Hayashi, T. Expression and characterization of sucrose synthase from mung bean seedlings in Escherichia coli (1997), Biosci. Biotechnol. Biochem., 61, 1500-1503.
[Sebkova 1995] Sebkova, V.; Unger, C.; Hardegger, M.; Sturm, A. Biochemical, physiological, and molecular characterization of sucrose synthase from Daucus carota (1995), Plant Physiol., 108, 75-83.
[Anguenot 1999] Anguenot, R.; Yelle, S.; Nguyen-Quoc, B. Purification of tomato sucrose synthase phosphorylated isoforms by Fe(III)-immobilized metal affinity chromatography (1999), Arch. Biochem. Biophys., 365, 163-169.
[Zhang 1999] Zhang, X.Q.; Lund, A.A.; Sarath, G.; Cerny, R.L.; Roberts, D.M.; Chollet, R. Soybean nodule sucrose synthase (nodulin-100): further analysis of its phosphorylation using recombinant and authentic root-nodule enzymes (1999), Arch. Biochem. Biophys., 371, 70-82.
[Huang 1998] Huang, D.Y.; Wang, A.Y. Purification and characterization of sucrose synthase isozymes from etiolated rice seedlings (1998), Biochem. Mol. Biol. Int., 46, 107-113.
[Yen 1994] Yen, S.F.; Su, J.C.; Sung, H.Y. Purification and characterization of rice sucrose synthase isozymes (1994), Biochem. Mol. Biol. Int., 34, 613-620.
[Roemer 2003] Roemer, U.; Rupprath, C.; Elling, L. The donor substrate spectrum of recombinant sucrose synthase 1 from potato for the synthesis of sucrose analogs (2003), Adv. Synth. Catal., 345, 684-686.
[Schäfer 2004a] Schäfer, W.E.; Rohwer, J.M.; Botha, F.C. A kinetic study of sugarcane sucrose synthase (2004), Eur. J. Biochem., 271, 3971-3977.
[Römer 2004] Römer, U.; Schrader, H.; Gunther, N.; Nettelstroth, N.; Frommer, W.B.; Elling, L. Expression, purification and characterization of recombinant sucrose synthase 1 from Solanum tuberosum L. for carbohydrate engineering (2004), J. Biotechnol., 107, 135-149.
[Schafer 2005] Schafer, W.E.; Rohwer, J.M.; Botha, F.C. Partial purification and characterisation of sucrose synthase in sugarcane (2005), J. Plant Physiol., 162, 11-20.
[Schäfer 2004b] Schäfer, W.E.; Rohwer, J.M.; Botha, F.C. Protein-level expression and localization of sucrose synthase in the sugarcane culm (2004), Physiol. Plant., 121, 187-195.
[Baroja-Fernandez 2003] Baroja-Fernandez, E.; Munoz, F.J.; Saikusa, T.; Rodriguez-Lopez, M.; Akazawa, T.; Pozueta-Romero, J. Sucrose synthase catalyzes the de novo production of ADPglucose linked to starch biosynthesis in heterotrophic tissues of plants (2003), Plant Cell Physiol., 44, 500-509.
[Bologa 2003] Bologa, K.L.; Fernie, A.R.; Leisse, A.; Loureiro, M.E.; Geigenberger, P. A bypass of sucrose synthase leads to low internal oxygen and impaired metabolic performance in growing potato tubers (2003), Plant Physiol., 132, 2058-2072.
[Klotz 2003] Klotz, K.L.; Finger, F.L.; Shelver, W.L. Characterization of two sucrose synthase isoforms in sugar beet root (2003), Plant Physiol. Biochem., 41, 107-115.
[Matic 2004] Matic, S.; Akerlund, H.E.; Everitt, E.; Widell, S. Sucrose synthase isoforms in cultured tobacco cells (2004), Plant Physiol. Biochem., 42, 299-306.
[Klotz 2006] Klotz, K.L.; Finger, F.L.; Anderson, M.D. Wounding increases glycolytic but not soluble sucrolytic activities in stored sugarbeet root (2006), Postharvest Biol. Technol., 41, 48-55.
[Turner 2009] Turner, N.; Furbank, R.; Berger, J.; Gremigni, P.; Abbo, S.; Leport, L. Seed size is associated with sucrose synthase activity in developing cotyledons of chickpea (2009), Crop Sci., 49, 621-627.
[Sauerzapfe 2008] Sauerzapfe, B.; Engels, L.; Elling, L. Broadening the biocatalytic properties of recombinant sucrose synthase 1 from potato (Solanum tuberosum L.) by expression in Escherichia coli and Saccharomyces cerevisiae (2008), Enzyme Microb. Technol., 43, 289-296.
[Tang 2009] Tang, T.; Xie, H.; Wang, Y.; Lue, B.; Liang, J. The effect of sucrose and abscisic acid interaction on sucrose synthase and its relationship to grain filling of rice (Oryza sativa L.) (2009), J. Exp. Bot., 60, 2641-2652.
[Fujii 2010] Fujii, S.; Hayashi, T.; Mizuno, K. Sucrose synthase is an integral component of the cellulose synthesis machinery (2010), Plant Cell Physiol., 51, 294-301.
[Kumutha 2008] Kumutha, D.; Sairam, R.; Ezhilmathi, K.; Chinnusamy, V.; Meena, R. Effect of waterlogging on carbohydrate metabolism in pigeon pea (Cajanus cajan L.): Upregulation of sucrose synthase and alcohol dehydrogenase (2008), Plant Sci., 175, 706-716.
[Wang 2009] Wang, X.; Huang, W.; Zhan, J. Effects of low light on phloem ultrastructure and subcellular localization of sucrose synthase in Prunus persica L. var. nectarina Ait. fruit (2009), Russ. J. Plant Physiol., 56, 462-469.
[Bruskova 2009] Bruskova, R.; Nikitin, A.; Satskaya, M.; Izmailov, S. Effect of nitrate on pea sucrose synthase (2009), Russ. J. Plant Physiol., 56, 74-79.
[Nikitin 2010] Nikitin, A.; Bruskova, R.; Andreeva, T.; Izmailov, S. Effect of ammonia on sucrose synthase in pea roots (2010), Russ. J. Plant Physiol., 57, 69-73.
[Dai 2010] Dai, Z. Activities of enzymes involved in starch synthesis in wheat grains differing in starch content (2010), Russ. J. Plant Physiol., 57, 74-78.
[Hu 2009] Hu, L.; Meng, F.; Wang, S.; Sui, X.; Li, W.; Wei, Y.; Sun, J.; Zhang, Z. Changes in carbohydrate levels and their metabolic enzymes in leaves, phloem sap and mesocarp during cucumber (Cucumis sativus L.) fruit development (2009), Sci. Hortic., 121, 131-137.
[Almagro 2012] Almagro, G.; Baroja-Fernandez, E.; Munoz, F.J.; Bahaji, A.; Etxeberria, E.; Li, J.; Montero, M.; Hidalgo, M.; Sesma, M.T.; Pozueta-Romero, J. No evidence for the occurrence of substrate inhibition of Arabidopsis thaliana sucrose synthase-1 (AtSUS1) by fructose and UDP-glucose (2012), Plant Signal. Behav., 7, 799-802.
[Baroja-Fernandez 2012] Baroja-Fernandez, E.; Munoz, F.J.; Li, J.; Bahaji, A.; Almagro, G.; Montero, M.; Etxeberria, E.; Hidalgo, M.; Sesma, M.T.; Pozueta-Romero, J. Sucrose synthase activity in the sus1/sus2/sus3/sus4 Arabidopsis mutant is sufficient to support normal cellulose and starch production (2012), Proc. Natl. Acad. Sci. USA, 109, 321-326.
[Diricks 2015] Diricks, M.; De Bruyn, F.; Van Daele, P.; Walmagh, M.; Desmet, T. Identification of sucrose synthase in nonphotosynthetic bacteria and characterization of the recombinant enzymes (2015), Appl. Microbiol. Biotechnol., 99, 8465-8474.
[Figueroa 2013] Figueroa, C.; Asencion Diez, M.; Kuhn, M.; McEwen, S.; Salerno, G.; Iglesias, A.; Ballicora, M. The unique nucleotide specificity of the sucrose synthase from Thermosynechococcus elongatus (2013), FEBS Lett., 587, 165-169.
[Wang 2014] Wang, H.; Sui, X.; Guo, J.; Wang, Z.; Cheng, J.; Ma, S.; Li, X.; Zhang, Z. Antisense suppression of cucumber (Cucumis sativus L.) sucrose synthase 3 (CsSUS3) reduces hypoxic stress tolerance (2014), Plant Cell Environ., 37, 795-810.
[Huang 2016] Huang, Y.C.; Hsiang, E.C.; Yang, C.C.; Wang, A.Y. New insight into the catalytic properties of rice sucrose synthase (2016), Plant Mol. Biol., 90, 127-135.
[Wei 2015] Wei, Z.; Qu, Z.; Zhang, L.; Zhao, S.; Bi, Z.; Ji, X.; Wang, X.; Wei, H. Overexpression of poplar xylem sucrose synthase in tobacco leads to a thickened cell wall and increased height (2015), PLoS ONE, 10, e0120669.
[Galibina 2015] Galibina, N.; Novitskaya, L.; Krasavina, M.; Moshchenskaya, Y. Activity of sucrose synthase in trunk tissues of Karelian birch during cambial growth (2015), Russ. J. Plant Physiol., 62, 381-389.
[Lemmerer 2016] Lemmerer, M.; Schmölzer, K.; Gutmann, A.; Nidetzky, B. Downstream processing of nucleoside-diphospho-sugars from sucrose synthase reaction mixtures at decreased solvent consumption (2016), Adv. Synth. Catal., 358, 3113-3122 .
[Pei 2020] Pei, J.; Sun, Q.; Gu, N.; Zhao, L.; Fang, X.; Tang, F.; Cao, F. Production of isoorientin and isovitexin from luteolin and apigenin using coupled catalysis of glycosyltransferase and sucrose synthase (2020), Appl. Biochem. Biotechnol., 190, 601-615 .
[Schmoelzer 2016] Schmoelzer, K.; Gutmann, A.; Diricks, M.; Desmet, T.; Nidetzky, B. Sucrose synthase A unique glycosyltransferase for biocatalytic glycosylation process development (2016), Biotechnol. Adv., 34, 88-111 .
[Gutmann 2017] Gutmann, A.; Lepak, A.; Diricks, M.; Desmet, T.; Nidetzky, B. Glycosyltransferase cascades for natural product glycosylation Use of plant instead of bacterial sucrose synthases improves the UDP-glucose recycling from sucrose and UDP (2017), Biotechnol. J., 12, 1600557 .
[Pei 2019] Pei, J.; Chen, A.; Zhao, L.; Cao, F.; Li, X.; Xiao, W. Synergistic catalysis of glycosyltransferase and sucrose synthase to produce isoquercitrin through glycosylation of quercetin (2019), Chem. Nat. Compd., 55, 453-457 .
[Fedosejevs 2018] Fedosejevs, E.T.; Feil, R.; Lunn, J.E.; Plaxton, W.C. The signal metabolite trehalose-6-phosphate inhibits the sucrolytic activity of sucrose synthase from developing castor beans (2018), FEBS Lett., 592, 2525-2532 .
[Trobo-Maseda 2020] Trobo-Maseda, L.; H Orrego, A.; Guisan, J.M.; Rocha-Martin, J. Coimmobilization and colocalization of a glycosyltransferase and a sucrose synthase greatly improves the recycling of UDP-glucose Glycosylation of resveratrol 3-O-beta-D-glucoside (2020), Int. J. Biol. Macromol., 157, 510-521 .
[Fan 2019] Fan, C.; Wang, G.; Wang, Y.; Zhang, R.; Wang, Y.; Feng, S.; Luo, K.; Peng, L. Sucrose synthase enhances hull size and grain weight by regulating cell division and starch accumulation in transgenic rice (2019), Int. J. Mol. Sci., 20, 4971 .
[Zhang 2019] Zhang, L.; Gao, Y.; Liu, X.; Guo, F.; Ma, C.; Liang, J.; Feng, X.; Li, C. Mining of sucrose synthases from Glycyrrhiza uralensis and their application in the construction of an efficient UDP-recycling system (2019), J. Agric. Food Chem., 67, 11694-11702 .
[Verma 2018] Verma, E.; Sharma, B.; Singal, H.; Munjal, R. Purification of sucrose synthase from thermotolerant wheat grains and its characterization (2018), J. Environ. Biol., 39, 459-466 .
[Berahim 2019] Berahim, Z.; Dorairaj, D.; Saud, H.; Ismail, M. Regulation of sucrose synthase and its association with grain filling in spermine-treated rice plant under water deficit (2019), J. Plant Interact., 14, 464-473 .
[Daloso 2016] Daloso, D.; Williams, T.; Antunes, W.; Pinheiro, D.; Mueller, C.; Loureiro, M.; Fernie, A. Guard cell-specific upregulation of sucrose synthase 3 reveals that the role of sucrose in stomatal function is primarily energetic (2016), New Phytol., 209, 1470-1483 .
[Zhao 2017] Zhao, C.; Hua, L.; Liu, X.; Li, Y.; Shen, Y.; Guo, J. Sucrose synthase FaSS1 plays an important role in the regulation of strawberry fruit ripening (2017), Plant Growth Regul., 81, 175-181 .
[Chen 2017] Chen, C.; Yuan, Y.; Zhang, C.; Li, H.; Ma, F.; Li, M. Sucrose phloem unloading follows an apoplastic pathway with high sucrose synthase in Actinidia fruit (2017), Plant Sci., 255, 40-50 .
[Bansal 2018] Bansal, R. Cell wall invertase and sucrose synthase regulate sugar metabolism during seed development in isabgol (Plantago ovata Forsk.) (2018), Proc. Natl. Acad. Sci. India: Sect. B Biol. Sci., 88, 73-78 .
[Diricks 2017] Diricks, M.; Gutmann, A.; Debacker, S.; Dewitte, G.; Nidetzky, B.; Desmet, T. Sequence determinants of nucleotide binding in sucrose synthase improving the affinity of a bacterial sucrose synthase for UDP by introducing plant residues (2017), Protein Eng. Des. Sel., 30, 141-148 .
[Chen 2023] Chen, K.; Lin, L.; Ma, R.; Ding, J.; Pan, H.; Tao, Y.; Li, Y.; Jia, H. Identification of sucrose synthase from Micractinium conductrix to favor biocatalytic glycosylation (2023), Front. Microbiol., 14, 1220208.